Reaction: Aryl-carrier protein (MNXM1133732) + ATP (MNXM3) + 2,3-dihydroxybenzoate (MNXM455) = diphosphate (MNXM11) + 2,3-Dihydroxybenzoyl-[aryl-carrier protein] (MNXM1562496) + AMP (MNXM728294)
Not balanced or not checked.
Compounds:
- Aryl-carrier protein (MNXM1133732; keggC:C20665), H4S*, charge 0, SMILES [H]S[*]([H])([H])[H]
- ATP (MNXM3; chebi:30616), C10H12N5O13P3, charge -4, SMILES NC1=NC=NC2=C1N=CN2[C@@H]1O[C@H](COP(=O)([O-])OP(=O)([O-])OP(=O)([O-])[O-])[C@@H](O)[C@H]1O
- 2,3-dihydroxybenzoate (MNXM455; chebi:36654), C7H5O4, charge -1, SMILES O=C([O-])C1=C(O)C(O)=CC=C1
- diphosphate (MNXM11; chebi:33019), HO7P2, charge -3, SMILES [H]OP(=O)([O-])OP(=O)([O-])[O-]
- 2,3-Dihydroxybenzoyl-[aryl-carrier protein] (MNXM1562496; keggC:C22408), C7H5O3S*, charge 0, SMILES [*]SC(=O)C1=C(O)C(O)=CC=C1
- AMP (MNXM728294; chebi:456215), C10H12N5O7P, charge -2, SMILES NC1=NC=NC2=C1N=CN2[C@@H]1O[C@H](COP(=O)([O-])[O-])[C@@H](O)[C@H]1O

The same reaction in each source database:
- KEGG: ATP + 2,3-Dihydroxybenzoate + Aryl-carrier protein <=> AMP + Diphosphate + 2,3-Dihydroxybenzoyl-[aryl-carrier protein]

Names: 2,3-dihydroxybenzoate:[aryl-carrier protein] ligase (AMP-forming); 2,3-dihydroxybenzoate--[aryl-carrier protein] ligase
EC numbers: 6.2.1.71 (2,3-dihydroxybenzoate--[aryl-carrier protein] ligase)
Source identifiers: KEGG R12777
MetaNetX MNXR198983
